# sodium activated potassium
Organism: Homo sapiens
Source: HGNC, functional category of intercellular communication
Parent category: ion channel

Members (2):
- KCNT1, KCNT2